Pathway figure: Expansion within the CYP71D subfamily drives the heterocyclization of tanshinones synthesis in Salvia miltiorrhiza
Paper: Expansion within the CYP71D subfamily drives the heterocyclization of tanshinones synthesis in Salvia miltiorrhiza. Ying Ma, et al. Nat Commun. 2021;12:685. PMC7846762, F1
Possible Homo sapiens genes, matched automatically to the figure's text: ALB, TNFRSF9

Caption: a Structures of the major tanshinone constituents of Danshen: tanshinone IIA, tanshinone I, cryptotanshinone (1) and 15,16-dihydrotanshinone I (2). b Elucidated steps for tanshinone biosynthesis in Danshen.
